Target: IRAK1
Organism: Homo sapiens
Identifier: P51617
Protein name: Interleukin-1 receptor-associated kinase 1

Regulation collected from pathway and interaction resources:
TRAF6 (TNF receptor-associated factor 6) activates IRAK1 [BioGRID, Cui2007, ELM, HINT, HPRD, InnateDB, IntAct, LMPID, Lit-BM-17, NetPath, SIGNOR, SPIKE, Wang; PMID 11518704, 18056395, 18234474, 20043910, 35926385, 8837778, 12140561, 10383454, 10920205, 11259596, 11960013, 12242293, 15894263, 16024789, 16951367, 17785432, 18347055, 19716405, 21220427, 22033459, 22447928, 26752465, 9374458, 10346818, 17197697, 11287640, 11397809, 12496252, 12566447, 14625308, 17785851, 19166926, 23244239, 23381138, 24434549, 24735611, 10747026, 17145710]
IRAK4 (Interleukin-1 receptor-associated kinase 4) activates IRAK1 [HINT, HPRD, InnateDB, KEGG, Kinexus, Lit-BM-17, Macrophage, NetPath, PhosphoPoint, PhosphoSite, REACH, RLIMS-P, SIGNOR, SPIKE, Sparser, Wang, iPTMnet, phosphoELM; PMID 11960013, 12538665, 12860405, 15084582, 16024789, 17276401, 18221795, 21903422, 15905496, 14625308, 17785851, 19166926, 24735611, 14751757, 15292196, 12496252, 18252867, 25452754, 26143580, 31799178, 17337443, 19775907, 17145710]
MYD88 (Myeloid differentiation primary response protein MyD88) activates IRAK1 [BioGRID, Cui2007, HINT, HPRD, InnateDB, IntAct, KEGG, KEGG-MEDICUS, Macrophage, NetPath, SIGNOR, SPIKE, Wang; PMID 11976320, 16461741, 17920759, 10383454, 12538665, 16024789, 16951367, 17228323, 17276401, 17567694, 17785432, 21179087, 21903422, 26752465, 10854325, 12360211, 9430229, 10217414, 17145710, 19775907]
IRAK1 (Interleukin-1 receptor-associated kinase 1) activates IRAK1 [BioGRID, HINT, HPRD, HPRD-phos, InnateDB, Kinexus, Lit-BM-17, NetPath, PhosphoSite, SIGNOR, SPIKE, iPTMnet, phosphoELM; PMID 18524972, 10383454, 11259596, 11397809, 11751856, 12054681, 14625308, 16024789, 29208712, 12138165, 11960013, 15647277, 19166926, 12242293, 12496252, 9374458, 9430229, 26068967, 31511642]
IL1R1 (Interleukin-1 receptor type 1) activates IRAK1 [DIP, HINT, InnateDB, NetPath, SPIKE, SignaLink3, Wang; PMID 8599092, 12242293, 12609980, 16286016, 9374458, 9430229, 15866876, 15905496, 16024789, 14625308, 23331499]
PELI1 (E3 ubiquitin-protein ligase pellino homolog 1) activates IRAK1 [BioGRID, HINT, HPRD, InnateDB, IntAct, NetPath, SIGNOR, SPIKE, Wang; PMID 19081057, 12496252, 16884718, 16951688, 17997719, 19264966, 21204785, 28512203, 17675297, 26082489, 17145710]
TOLLIP (Toll-interacting protein) inhibits (majority of sources) or activates IRAK1 [BioGRID, Cui2007, HINT, HPRD, InnateDB, Macrophage, SIGNOR, SPIKE, Wang; PMID 26673132, 11751856, 15388348, 16024789, 17276401, 19716405, 21903422, 10854325, 14751757, 17635639, 16713569]
IRAK3 (Interleukin-1 receptor-associated kinase 3) inhibits IRAK1 [Cui2007, HINT, HPRD, InnateDB, Lit-BM-17, NCI-PID, SPIKE, Wang; PMID 10383454, 12138165, 21903422, 19166926, 10854325, 11960013, 12150927, 12538665, 9430229, 17145710]
PELI2 (E3 ubiquitin-protein ligase pellino homolog 2) activates IRAK1 [HINT, HPRD, InnateDB, IntAct, NetPath, SIGNOR, SPIKE; PMID 12860405, 16884718, 19081057, 12370331, 17675297, 18326498, 17997719, 17145710]
PELI3 (E3 ubiquitin-protein ligase pellino homolog 3) activates IRAK1 [HINT, HPRD, HPRD-phos, InnateDB, SIGNOR, SPIKE; PMID 12874243, 16884718, 17997719, 19081057, 18326498, 17675297, 17145710]
IKBKB (Inhibitor of nuclear factor kappa-B kinase subunit beta) activates IRAK1 [HINT, InnateDB, Wang; PMID 11096118, 18180283]
SQSTM1 (Sequestosome-1) activates IRAK1 [HPRD, InnateDB, NetPath, Wang; PMID 12034707, 10747026]
AKT1 (RAC-alpha serine/threonine-protein kinase) inhibits IRAK1 [HPRD, InnateDB, Kinexus, PhosphoPoint, PhosphoSite, SIGNOR, iPTMnet, phosphoELM; PMID 11976320]
BTK (Tyrosine-protein kinase BTK) acts on IRAK1 [HPRD, InnateDB, PhosphoPoint, SPIKE; PMID 12724322]
IL1RL1 (Interleukin-1 receptor-like 1) activates IRAK1 [SIGNOR; PMID 16286016]
IRAK1BP1 (Interleukin-1 receptor-associated kinase 1-binding protein 1) inhibits IRAK1 [HPRD, InnateDB, Lit-BM-17, Wang; PMID 11096118]
NGFR (Tumor necrosis factor receptor superfamily member 16) activates IRAK1 [InnateDB, Wang; PMID 14684752]
NTRK3 (NT-3 growth factor receptor) acts on IRAK1 [HPRD, PhosphoPoint; PMID 12034707]
PRKCI (Protein kinase C iota type) acts on IRAK1 [HPRD, InnateDB, PhosphoPoint, Wang, iPTMnet; PMID 14684752]
PRKCZ (Protein kinase C zeta type) acts on IRAK1 [HPRD, InnateDB, PhosphoPoint, Wang; PMID 11937546]
SOCS1 (Suppressor of cytokine signaling 1) inhibits IRAK1 [SIGNOR; PMID 12433373]
TICAM2 (TIR domain-containing adapter molecule 2) activates IRAK1 [HPRD, Wang; PMID 12721283]
Signalling regulators without a cited paper, each activates IRAK1: ECSIT, ELANE, LCK, NGF [Wang]
Signalling regulators without a cited paper, each inhibits IRAK1: IL1RN, UBE2N, UBE2V1 [Wang]
Signalling regulators without a cited paper, each acts on IRAK1: MAPK8 [PhosphoPoint]; PDK1 [HPRD, PhosphoSite, phosphoELM]
YY1 (Transcriptional repressor protein YY1) represses transcription of IRAK1 [HOCOMOCO, JASPAR, ORegAnno, DoRothEA confidence A; PMID 22951020]
hsa-miR-146;hsa-miR-146a targets the mRNA of IRAK1 [miRTarBase, ncRDeathDB; PMID 16885212, 18504431, 19918258, 20061417, 20110513, 20542134, 21178010, 21632853, 22593544, 22992343, 23018031, 23680172, 23952003, 24107356, 24867582, 25623956, 25805648, 25889446, 26151128, 27636999, 27922090, 32935891, 35777802, 36175984, 37391426, 25505246, 25712342]
hsa-miR-146a-3p targets the mRNA of IRAK1 [miRTarBase, ncRDeathDB; PMID 32117283, 33968923, 25505246, 25712342]
hsa-miR-146b-5p targets the mRNA of IRAK1 [miRTarBase; PMID 16885212, 23680172, 27533309]
hsa-miR-146b-3p targets the mRNA of IRAK1 [miRTarBase; PMID 25771167]
hsa-miR-192* targets the mRNA of IRAK1 [miRTarBase; PMID 32668391]
hsa-miR-21 targets the mRNA of IRAK1 [miRTarBase; PMID 23633945]
hsa-miR-23a* targets the mRNA of IRAK1 [ncRDeathDB; PMID 24316060]
hsa-miR-23a-3p targets the mRNA of IRAK1 [ncRDeathDB; PMID 24316060]
Small molecules without a cited paper, each acts on IRAK1: 123631, 216239, 5291 [CancerDrugsDB]
Phosphorylation at Thr66 by IRAK1 [HPRD, KEA, PhosphoSite, SIGNOR; PMID 12138165]; AKT1 [HPRD, KEA, PhosphoSite; PMID 11976320]
Phosphorylation at Thr100 by AKT1 [HPRD, KEA, PhosphoSite, SIGNOR, phosphoELM; PMID 11976320]; PDK1 [HPRD, PhosphoSite, phosphoELM]
Ubiquitination at Lys134 by TRAF6 [SIGNOR; PMID 18347055]; PELI3 [HPRD; PMID 18326498]
Ubiquitination at Lys180 by TRAF6 [SIGNOR; PMID 18347055]
Phosphorylation at Thr209 by IRAK1 [KEA, PhosphoSite, SIGNOR, phosphoELM; PMID 14625308]
Phosphorylation at Ser376 by IRAK1 [HPRD, KEA, PhosphoSite, SIGNOR, phosphoELM; PMID 11960013]; IRAK4 [HPRD, KEA, PhosphoSite, SIGNOR, phosphoELM; PMID 11960013]
Phosphorylation at Thr387 by IRAK4 [HPRD, KEA, PhosphoSite, RLIMS-P, SIGNOR, phosphoELM; PMID 11960013, 14625308, 12538665, 25452754]; IRAK1 [HPRD, KEA, PhosphoSite, RLIMS-P, SIGNOR, phosphoELM; PMID 11960013, 14625308, 25452754]
Binding partners, no direction known: CDC37 [HINT, InnateDB; PMID 15647277, 32707033]; MAPK14 [HPRD, InnateDB; PMID 10346818, 15388348]; PIN1 [InnateDB, IntAct; PMID 21743479]; STIP1 [HINT, InnateDB; PMID 15647277, 32707033]; TLR5 [InnateDB, Macrophage; PMID 11953430]; TRAF1 [SPIKE; PMID 10346818]; UBC [HINT, SPIKE; PMID 16884718, 19675569]; UNC93B1 [HINT, InnateDB; PMID 21903422, 30833792]; YTHDC2 [HINT, InnateDB; PMID 21903422, 32707033]

Intercellular roles and location: intracellular, receptor
SIGNOR pathways: IL1 Signaling ; Innate Immune Response; Toll like receptors
NetPath pathways: Interleukin-1 (IL-1)
SignaLink pathways: JAK/STAT; Receptor tyrosine kinase; Toll-like receptor